Organism: Cutibacterium acnes (strain DSM 16379 / KPA171202) (Propionibacterium acnes)

Sub-pathway: L-isoleucine from 2-oxobutanoate
Step 2 of 4: Ketol-acid reductoisomerase (NADP(+)), gene ilvC (PPA1372), UniProt Q6A7Z2, EC 1.1.1.86
  (2R)-2,3-dihydroxy-3-methylbutanoate + NADP(+) = (2S)-2-acetolactate + NADPH + H(+) [RHEA:22068]
  (2R,3R)-2,3-dihydroxy-3-methylpentanoate + NADP(+) = (S)-2-ethyl-2-hydroxy-3-oxobutanoate + NADPH + H(+) [RHEA:13493]
  Cofactors: Mg(2+)
  Evidence for the pathway: by sequence model

Pathway: L-isoleucine biosynthesis (amino-acid biosynthesis) in Cutibacterium acnes (strain DSM 16379 / KPA171202) (Propionibacterium acnes).
